MRX11 (SGD:S000005962)
GO-CAM causal activity model. Organism: Saccharomyces cerevisiae S288C.

Annotated activities:
- MRX11 has no recorded molecular function [GO_REF:0000015]
- MRX11 has no recorded biological process [GO_REF:0000015]
Other statements:
- MRX11 (located in mitochondrion) [PMID 26928762]